# MLLT3
Type: protein
Organism: Homo sapiens
Identifier: P42568
Protein name: Protein AF-9

Curated causal relations that act on it:
P-TEFb (complex: CCNT1, CDK9) destabilizes MLLT3 by phosphorylation.
  Evidence (PMID 17135274; Homo sapiens, HEK-293 cell): Phosphorylation of Af9 and Enl by P-TEFb promotes their proteolysis

SGK1 (Serine/threonine-protein kinase Sgk1) down-regulates the activity of MLLT3 by phosphorylation.
  Evidence (PMID 25817867; Homo sapiens): In addition to Nedd4-2, Sgk1 also phosphorylates Af9, forkhead like transcription factor FOXO3a and several other substrates. Sgk1 impairs the ability of Af9 to interact with Dot1a at these subregions without impacting Af9 DNA binding activity, leading to targeted histone H3 K79 hypomethylation.

MLL-AF4 (fusion protein) down-regulates the quantity of MLLT3 by relocalization.
  Evidence (PMID 14603337; Homo sapiens, HeLa cell): The AF4–AF9 interaction is maintained by the MLL–AF4 fusion protein, and expression of the MLL–AF4 fusion can alter the subnuclear localization of AF9. This fusion does, however, contain the AF9 interaction domain we have identified. These findings imply that the interaction that we have characterized plays an important role in MLL leukemogenesis. Furthermore, we show that MLL–AF4 does interact with AF9 and has the ability to misdirect AF9 expression from the AF4 body to alternative foci within the nucleolus.